Ralinepag (USAN/INN)
KEGG drug D10725

Properties
  Formula: C23H26ClNO5
  Exact mass: 431.1500
  Mol weight: 431.91

Efficacy
  Antihypertensive, Prostaglandin I2 receptor agonist

Targets
  PTGIR

Pathways of the targets
  Neuroactive ligand-receptor interaction (hsa04080)
  Vascular smooth muscle contraction (hsa04270)

Classification
  Target-based classification of drugs > G Protein-coupled receptors > Rhodopsin family > Prostacyclin > PTGIR

Comment
  non-prostanoid prostacyclin (IP) receptor agonist
  Treatment of pulmonary arterial hypertension

Cross-references
  CAS: 1187856-49-0
  PubChem: 254741686
